L-proline biosynthesis in Opitutus terrae (strain DSM 11246 / JCM 15787 / PB90-1)

Class: Amino-acid biosynthesis

Sub-pathway: L-glutamate 5-semialdehyde from L-glutamate
Step 2 of 2: Gamma-glutamyl phosphate reductase, gene proA (Oter_0083), UniProt B1ZMC1, EC 1.2.1.41
  L-glutamate 5-semialdehyde + phosphate + NADP(+) = L-glutamyl 5-phosphate + NADPH + H(+) [RHEA:19541]
  Location: Cytoplasm
  Function: Catalyzes the NADPH-dependent reduction of L-glutamate 5-phosphate into L-glutamate 5-semialdehyde and phosphate. The product spontaneously undergoes cyclization to form 1-pyrroline-5-carboxylate.
  Evidence for the pathway: by sequence model
